A KEGG ortholog group

Pathways:
* Photosynthesis (map00195)
* Metabolic pathways (map01100)

Modules:
* Photosystem II (M00161)

Functional classification:
* KEGG Orthology (KO) > Brite Hierarchies > Protein families: metabolism > Photosynthesis proteins
* Photosynthesis proteins > Photosystem and electron transport system > Photosystem II (P680 chlorophyll a) [OT] > Main subunits

The ortholog described above: photosystem II cytochrome b559 subunit beta
KEGG ortholog K02708
Symbol: psbF

Genes in model organisms:
* Arabidopsis thaliana (thale cress): psbF
* Oryza sativa japonica (Japanese rice): psbF
* Synechocystis sp. PCC 6803: psbF
